Relations of Homo sapiens LINC01629 in Comparative Toxicogenomics Database, through Pathway Commons
Gene-to-gene relations here were derived automatically, often by joining two papers through a shared chemical. They need not mean that one gene acts on the other.

LINC01629 controls expression of EPB41L1 [PMID 33656867]; MEF2A [PMID 33656867]; MYPN [PMID 33656867]; OTOG [PMID 33656867]; STAB1 [PMID 33656867]; THY1 [PMID 33656867]; TRIM8 [PMID 33656867]; ZNF672 [PMID 33656867].
LINC01629 is affected by benzo[a]pyrene [PMID 32234424]; reactive oxygen species [PMID 33656867].